Regulon: TPP regulon
Species: Mannheimia succiniciproducens MBEL55E
Database: RegPrecise 3
Biological process: Thiamine biosynthesis
Effector: Thiamine pyrophosphate
Regulator family: RF00059
Regulog: TPP - Pasteurellales
Regulator type: RNA regulatory element
Size: 5 genes in 3 operons
Method: comparative genomics reconstruction; positions are relative to the first gene's start codon

Regulated operons:
- afuA. Element: GCCGTTAGTCGGGGT... at -272 (score 59.5). Genes: afuA (MS1370): ABC transporter substrate-binding protein.
- thiD. Element: TCCTCATTAGTCGGG... at -234 (score 64.9). Genes: thiD (MS0677): Phosphomethylpyrimidine kinase (EC 2.7.4.7).
- thiB-thiP-thiQ. Element: TCTGTTCTCAACGGG... at -136 (score 60.9). Genes: thiB (MS1526): Thiamin ABC transporter, substrate-binding component; thiP (MS1525): Thiamin ABC transporter, transmembrane component; thiQ (MS1524): Thiamin ABC transporter, ATPase component.
